Regulon: PyrR regulon
Organism: Corynebacterium diphtheriae NCTC 13129
Source: RegPrecise 3
Regulator type: RNA regulatory element
Size: 6 genes in 1 operons
Method: comparative genomics reconstruction; positions are relative to the first gene's start codon
Biological process: Pyrimidine metabolism
Effector: PyrR
Regulator family: RF00515
Regulog: PyrR - Corynebacteriaceae

Regulated operons:
- pyrR-pyrB-pyrC-carA-carB-pyrF. Element: GGCATCCTTTAACAG... at -46 (score 23.6). Genes: pyrR (DIP1335): Uracil phosphoribosyltransferase (EC 2.4.2.9) / Pyrimidine operon regulatory protein PyrR; pyrB (DIP1334): Aspartate carbamoyltransferase (EC 2.1.3.2); pyrC (DIP1333): Dihydroorotase (EC 3.5.2.3); carA (DIP1332): Carbamoyl-phosphate synthase small chain (EC 6.3.5.5); carB (DIP1331): Carbamoyl-phosphate synthase large chain (EC 6.3.5.5); pyrF (DIP1330): Orotidine 5'-phosphate decarboxylase (EC 4.1.1.23).
